poly(beta-D-1,4-mannuronide) lyase
KEGG reaction R03706

Equation
(Alginate)n <=> Oligouronide with 4-deoxy-alpha-L-erythro-hex-4-enopyranuronosyl group

Compounds
- (Alginate)n (C01768, (C6H8O6)n)
- Oligouronide with 4-deoxy-alpha-L-erythro-hex-4-enopyranuronosyl group (C05392, C6H8O6(C6H8O6)n)

Pathways
- Fructose and mannose metabolism (map00051)
- Metabolic pathways (map01100)

Enzymes
- guluronate-specific alginate lyase (EC 4.2.2.11)
- 4.2.99.5 Deleted entry (EC 4.2.2.3)

Orthologs
- poly(beta-D-mannuronate) lyase (algL, K01729)
